The hexosamine biosynthetic pathway (HBP)
Chemical Arsenal for the Study of O-GlcNAc. Eun J. Kim. Molecules. 2011 Mar;16(3):1987-2022. PMC6259741, Figure 1

Automatic matches of the figure's words to Homo sapiens gene names (unchecked): GFPT1, SLC2A4, SLC2A1, OGT
